dipotassium trioxohydroxytetrafluorotriborate
Homo sapiens, Comparative Toxicogenomics Database, MeSH C561431

Dipotassium trioxohydroxytetrafluorotriborate results in decreased expression of protein:
- BCL2 (PMID 35174948)

Effects on cell and tissue processes:
- dipotassium trioxohydroxytetrafluorotriborate results in increased apoptotic process, in Monocytes, Cell Line, Tumor (PMID 35174948)
- dipotassium trioxohydroxytetrafluorotriborate results in increased apoptotic process, in Leukocytes, Mononuclear, Cells, Cultured (PMID 35174948)
- [dipotassium trioxohydroxytetrafluorotriborate results in increased apoptotic process] which results in decreased expression of BCL2L1 mRNA, in Monocytes, Cell Line, Tumor (PMID 35174948)
- [dipotassium trioxohydroxytetrafluorotriborate results in increased apoptotic process] which results in decreased expression of BCL2 protein, in Monocytes, Cell Line, Tumor (PMID 35174948)
- [dipotassium trioxohydroxytetrafluorotriborate results in increased apoptotic process] which results in decreased expression of IGF1R mRNA, in Monocytes, Cell Line, Tumor (PMID 35174948)
- [dipotassium trioxohydroxytetrafluorotriborate results in increased apoptotic process] which results in decreased expression of NFKB1 mRNA, in Monocytes, Cell Line, Tumor (PMID 35174948)
- [dipotassium trioxohydroxytetrafluorotriborate results in increased apoptotic process] which results in increased expression of BCL2L1 mRNA, in Leukocytes, Mononuclear, Cells, Cultured (PMID 35174948)
- [dipotassium trioxohydroxytetrafluorotriborate results in increased apoptotic process] which results in increased expression of IGF1R mRNA, in Leukocytes, Mononuclear, Cells, Cultured (PMID 35174948)
- [dipotassium trioxohydroxytetrafluorotriborate results in increased apoptotic process] which results in increased expression of NFKB1 mRNA, in Leukocytes, Mononuclear, Cells, Cultured (PMID 35174948)
- dipotassium trioxohydroxytetrafluorotriborate results in decreased cellular metabolic process, in Monocytes, Cell Line, Tumor (PMID 35174948)
- dipotassium trioxohydroxytetrafluorotriborate results in decreased cellular metabolic process, in Leukocytes, Mononuclear, Cells, Cultured (PMID 35174948)
